ZMYM5: innate immunity interactions
Curated in InnateDB. Organism: Homo sapiens.

- APP interacts with ZMYM5 (physical association). protein array, PMID 21832049
- ZMYM5 interacts with ACAD11 (physical association). anti tag coimmunoprecipitation, epithelial cell, embryonic kidney cell line, PMID 26186194
- ZMYM5 interacts with RPS6KA2 (physical association). anti tag coimmunoprecipitation, epithelial cell, embryonic kidney cell line, PMID 26186194
- ZMYM5 interacts with RPS6KA3 (physical association). anti tag coimmunoprecipitation, epithelial cell, embryonic kidney cell line, PMID 26186194